Reaction: Oxoamide (MNXM10235) = 4-oxo-4-(pyridin-3-yl)butanoate (MNXM97045)
Not balanced or not checked.
Compounds:
- Oxoamide (MNXM10235; chebi:166504), C10H12N2O2, charge 0, SMILES CNC(=O)CCC(=O)C1=CC=CN=C1
- 4-oxo-4-(pyridin-3-yl)butanoate (MNXM97045; chebi:66942), C9H8NO3, charge -1, SMILES O=C([O-])CCC(=O)C1=CN=CC=C1

The same reaction in each source database:
- MetaCyc: 4-oxo-4-(3-pyridyl)-N-methylbutanamide => 4-oxo-4-(3-pyridyl)-butanoate
- ModelSEED: 4-(3-pyridyl)-4-oxo-N-methylbutyramide = 3-Succinoylpyridine

Names: RXN66-165.c

Source identifiers: MetaCyc RXN66-165, ModelSEED rxn26821
MetaNetX MNXR123685
